Pathway figure: Status of mannose-binding lectin (MBL) and complement system in COVID-19 patients and therapeutic applications of antiviral plant MBLs
Paper: Status of mannose-binding lectin (MBL) and complement system in COVID-19 patients and therapeutic applications of antiviral plant MBLs. Anita Gupta, et al. Mol Cell Biochem. 2021 Mar 21 :1-26. PMC7981598, F2
Possible Homo sapiens genes, matched automatically to the figure's text: ACE2, ACE, ATR

Caption: A The metabolic pathway showing two axes of RAS system: (1) “Classical RAS ACE–Ang II–AT1 regulatory axis” and (2) “ACE2–Ang–(1–7)–Mas counter-regulatory axis.” Abbreviations: (P) RR, (pro) renin receptor; Ang, angiotensin; ACE, angiotensin-converting enzyme; ACE2, angiotensin-converting enzyme 2; NEP, neutral endopeptidase; PEP, prolyl endopeptidase; PCP, prolyl carboxypeptidase []. B Structure of S CTD—human ACE2 Complex: The core subdomain and external subdomain in SARS-CoV-2-CTD are colored cyan and orange, respectively. hACE2 subdomains I and II are colored violet and green, respectively. The right panel was obtained by anticlockwise rotation of the left panel along a longitudinal axis [PDB:6LZG]. Courtesy Wang et al. []
